Activation of the JAK‐STAT signaling pathway in macrophages
Signaling pathways in macrophages: molecular mechanisms and therapeutic targets. Ming Li, et al. MedComm (2020). 2023 Oct;4(5):e349. PMC10495745, F2

Activation of the JAK‐STAT signaling pathway in macrophages. The JAK‐STAT axis is one of the important pathways that regulate macrophage polarization and function. Various cytokines such as IFN‐γ, GM‐CSF, IL‐4/13, IL‐6, and IL‐10 can utilize specific combinations of JAK and STAT members to activate the formation of STAT homodimers or heterodimers, thereby affecting gene transcription. STAT homodimers can directly bind to GAS to promote the transcription of M1/M2‐related genes, while heterodimers such as STAT1/STAT2 bind to IRF9 and then to ISRE to promote M1‐related genes transcription. Abbreviations: IFN, interferon; GM‐CSF, granulocyte‐macrophage colony‐stimulating factor; IL, interleukin; JAK, Janus kinase; STAT, signal transducer and activator of transcription; ISRE, IFN‐stimulated response elements; GAS, IFN‐γ‐activated sequences. (Created with BioRender.com).

Candidate Homo sapiens genes, from OCR of the figure and alias matching: IFNR, IRF9, JAK1, JAK2, TYK2, IL4R
